acly
Metabolism Regulation Maps. Organism: Homo sapiens.

Reactions and influences:
- PI3K + RTK {phosphorylated} => RTK {phosphorylated}:PI3K
- AKT => AKT {phosphorylated} (stimulated by RTK {phosphorylated}:PI3K)
- ACLY => ACLY {phosphorylated} (catalysed by AKT {phosphorylated})
- nSREBP-1 => nSREBP-1 (stimulated by AKT {phosphorylated}; catalysed by MBTPS1, MBTPS2)
- citrate + ATP + CoA => acetyl-CoA + ADP + Pi + oxaloacetate (catalysed by ACLY {phosphorylated})
- acetyl-CoA stimulates Histone acetylation
- (synthesis) => ACLY mRNA (requires ACLY gene; stimulated by nSREBP-1)
- (synthesis) => ACLY (requires ACLY mRNA)

Genes: PIK3CA, PIK3CB, PIK3CD, PIK3R1, PIK3R2, PIK3R3, ACLY, AKT1, AKT2, AKT3, SREBF1, MBTPS1, MBTPS2

Small molecules and drugs: citrate, acetyl-CoA, oxaloacetate, ATP, ADP, Pi, CoA

Outcomes and processes: Histone acetylation